RHEA:54064: 10-epi-cubebol synthase

Enzyme classification: EC 4.2.3.175, 10-epi-cubebol synthase
Equation: (2E,6E)-farnesyl diphosphate + H2O = 10-epi-cubebol + diphosphate
Participants:
- (2E,6E)-farnesyl diphosphate [2-trans,6-trans-farnesyl diphosphate(3−)]: CHEBI:175763; formula C15H25O7P2, charge -3; SMILES CC(C)=CCC/C(C)=C/CC/C(C)=C/COP(=O)([O-])OP(=O)([O-])[O-]
- H2O [water]: CHEBI:15377; formula H2O, charge 0; SMILES O
- 10-epi-cubebol [(−)-10-epi-cubebol]: CHEBI:138045; formula C15H26O, charge 0; SMILES CC(C)[C@@H]1CC[C@H](C)[C@@]23CC[C@](C)(O)[C@@H]2[C@@H]13
- diphosphate [diphosphate(3−)]: CHEBI:33019; formula HO7P2, charge -3; SMILES O=P([O-])([O-])OP(=O)([O-])O
Reaction SMILES (left to right): CC(C)=CCC/C(C)=C/CC/C(C)=C/COP(=O)([O-])OP(=O)([O-])[O-].[H]O[H]>>[H][C@]12[C@H](C(C)C)CC[C@H](C)[C@]13CC[C@](C)(O)[C@]23[H].O=P([O-])([O-])OP(=O)([O-])O
Status: approved, chemically balanced.
Cross-references: MetaCyc RXN-18854; KEGG R11840

Enzymes curated in Swiss-Prot (1 proteins, 1 organisms):
- Sorangium cellulosum (strain So ce56) (Polyangium cellulosum (strain So ce56)): sce6369, 10-epi-cubebol synthase (A9GK58; experimental; PMID:26947062)

Literature: PMID:26947062
